SB 273005
organism not stated, Comparative Toxicogenomics Database, MeSH C420822

Interactions in context:
- SB 273005 binds to and results in decreased activity of [ITGAV protein binds to ITGB3 protein] (PMID 22964516)
